EVI5 (ecotropic viral integration site 5)
Signalling relations curated in SPIKE. Organism: Homo sapiens.

Upstream: PLK1 inhibits (-) EVI5 by phosphorylation [Eldridge 2006, PMID 16439210]
Downstream: EVI5 activates (+) FBXO5 by physical interaction [Verschuren 2007, PMID 17875940]
Interacts with: FBXO5 (IP) [PMID 16439210]; PLK1 (IP) [PMID 16439210]